KANSL1 (KIAA1267)
Signalling relations curated in SPIKE. Organism: Homo sapiens.

- Interacts with: IFT54 (Y2H) [PMID 17145710]; CEP70 (Y2H) [PMID 16189514]; SMAD3 (Y2H) [PMID 15231748]; KRT15 (Y2H) [PMID 16189514]; NINL (Y2H) [PMID 16189514]; CALCOCO2 (Y2H) [PMID 16189514]; CDC5L (Y2H) [PMID 17145710]; CCDC85B (Y2H) [PMID 16189514]; PLEKHA5 (Y2H) [PMID 20936779]; NECAB2 (Y2H) [PMID 16189514]; TRAF2 (Y2H) [PMID 16189514]; PSME3 (Y2H) [PMID 16189514]